Pathway figure: Positive feedback in cardioprotection: Can more mechanism lead to translation?
Paper: Positive feedback in cardioprotection: Can more mechanism lead to translation?. Douglas J. Chapski, et al. Circ Res. 2014 Apr 11;114(8):1225-1227. PMC4085981, F1
Text mining of the figure suggests these Homo sapiens genes: PC, PDK1, RICTOR, RPS6, MTOR

Caption: mTOR exists in the mTORC1 or mTORC2 complex, distinguished by interacting proteins including Raptor and Rictor, with each complex regulating distinct aspects of cell growth (center, orange panel). In the heart, the PI3K/Akt/mTOR pathway has been previously studied in ischemic PC (as delineated in the top, purple panel). However, the role of mTORC2 remained equivocal. Yano et al. show that mTORC2 operates in a positive feedback loop necessary for ischemic PC signaling. Rps6 is phosphorylated in ischemic PC, activating a ribosome-bound mTORC2 fraction, which increases the activity of mTORC2 to phosphorylate and activate Akt (novel findings in blue). To promote translating signaling pathways into therapeutics, intermediate cellular phenotypes may be measured as functional outcomes in drug screens (green panel). These studies would be complementary to pathway dissection for developing novel drugs.
